Organism: Arabidopsis thaliana
Source: PlantGSEA

Genes (389):
AT1G53380, AT5G55520, CYCB1;4, NAC075, ICE1, AT2G39690, AT5G05030, FAB1, CKX3, ENODL3, AT3G26590, CYCB3;1, BCCP2, TLP5, AT4G04460, AT4G38660, AT1G13730, LTA2, ABI3, CSLD5, AT5G17540, BEN1, AT5G17160, AGF2, AIL7,
AT2G36200, GH9B8, AT1G03457, AT3G15690, FaTA, AT4G39670, AT3G10320, CYP71B10, AT4G16980, CYCB1;3, AT1G30690, SAG29, AT4G30090, AUR1, AT5G09510, REM1, AT1G77580, 3xHMG-box2, WRI1, AT5G40030, GATA5, AHL22, MYBL2, PGSIP3, AT2G28720,
NET3A, ENODL10, AT3G11160, AT1G20070, AT1G52810, AT1G06170, AT3G19660, FZR3, AT2G22660, NET3C, ATM2, HSL2, AT4G01140, MES5, ROPGEF6, AT4G28100, DRB2, DMC1, AT4G27250, AT4G28180, iqd9, AT1G33055, ADS1, AT3G02120, TLP8,
HB32, GRF1, AT5G01280, EPF2, AT5G59845, SYP111, AGP1, AT3G52110, HB33, AT5G22810, AT3G28155, HDG3, PEI1, AT4G01730, MRLK, DIN4, AT4G35070, AT1G04660, KASI, PS1, AT3G02590, CYCD3;3, AT3G51890, PCNA1, SOFL1,
AT3G10910, MES11, TRM7, AT1G65090, AT5G42250, LACS9, AT5G60840, TRM19, PTR1, XYL1, YAB3, SPS2, MKK6, CRF2, AT2G34190, AT4G27450, AT5G39890, DUR, AT4G22250, AT1G02110, AT1G71690, CRF1, ENODL14, UGT76B1, AT3G10880,
IQD27, AT1G28600, MYB3R-4, AT3G55060, HIK, AT3G03130, BT2, AT5G02220, CHR1, TT10, AT3G02640, AT5G14450, AT1G77780, BSK5, AT2G07180, UNE18, ROP9, TET11, AT1G70780, PDH-E1 ALPHA, RL6, AT5G10160, AT2G22610, ABCG24, AT1G23205,
AT3G14760, AT3G53380, AT2G25735, AT4G03100, AT3G44830, AT1G04380, XRI1, XTH11, MAD2, AT2G41190, RR21, SOT7, AT3G44050, AT1G65240, AT3G27330, ARP1, AT5G14980, AT1G05370, MYB101, AT5G47020, KAN3, ELF4-L3, MAKR3, AT2G31010, AN3,
AT5G66330, AT2G38870, AT1G03440, TIL, ANTR2, AT1G72250, AT5G11780, LCR69, AT4G08780, UF3GT, RBP-DR1, PR5K, AT5G13600, CAT5, GRP14, BSK3, AT4G32870, SDD1, NP3, HMGA, JLO, ULT1, AT1G05440, AT3G13510, AT3G07920,
AT2G42110, AT1G32190, AT5G40460, AT2G44240, AT5G05180, AIL6, AT5G62150, B160, EMB3147, FMO, FAP3, HB-3, AT1G25510, AT5G08450, SnRK1.3, GASA1, CYP705A32, ARPN, AT5G26790, KINESIN-12B, TUB7, CYCD6;1, THA1, 3xHMG-box1, SQE3,
AT4G02800, IMK2, AT3G20270, AT2G43870, DOF4.7, MPL1, AGO4, ZCF125, AT1G11070, HON4, SNAP29, NIP1, AT3G42725, AT5G66230, AT2G24580, CDKB2;1, AT2G34700, AT3G05500, CYP71B34, QRT1, OCT1, AT3G62110, AT5G07260, AT4G34950, AT1G69910,
AT5G52500, BUBR1, AT1G72580, FUS3, TPS4, ANT, AT3G51280, RGP3, AT5G11230, AT3G20150, AT5G65040, AT1G44830, KT2, MES19, ENODL13, NF-YC2, HB-2, AT1G53070, AT4G39780, MYB118, AT2G16270, AT2G35880, DAW1, ERL2, AT5G66985,
iqd8, AT5G15190, LEC1, AT5G27920, AT4G17720, AT1G64450, AT4G15140, CYC1BAT, AT1G80530, KAO2, HSD6, AT5G18700, GA3OX3, ACI1, CEL2, AT3G20340, XTH9, AT3G21620, RLK902, TCX2, PKP-BETA1, AT3G11180, CYP81D7, AT3G61610, SUFE2,
EMS1, AT4G15680, UBC20, AT4G26660, CYP76G1, BUB3.1, AT1G14580, AT3G11740, VPS24.2, AT3G14360, APS4, TBL22, XTH25, UPP, SBTI1.1, POK1, GRF5, WRKY21, AT1G66250, AT4G30130, AT5G07810, DTA2, UMAMIT25, AT3G45690, ATK5,
AT1G31460, REV, MIPS1, MLP28, ANNAT3, AT1G20690, DWF1, ACLB-2, AT5G18840, LBD18, AT3G14190, AT5G40640, AT5G11460, AGL15, AT2G45600, AT5G62550, GH9C1, AT2G21420, AT5G48310, MLP31, ENODL15, AT4G16563, SK13, ABCG22, AT3G14205,
AT3G50990, FU, CYCA1;1, AT1G12080, ACT11, AT5G61260, LBD42, AT1G33940, CEP3, AT3G51290, HIPL2, AT5G47550, AT5G24570, OLEO3, AT1G16500, AT5G47600, AT3G46500, HB-7, MGL, AT2G16580, IDD5, ERG28, GLIP6, AT4G19460, AT4G35730,
FKD1, AT1G04645, ABI4, GPDHp, AT5G40155, DGK6, SCL3, AT1G52670, AT2G28620, AT1G50650, AT2G44250, AT1G76740, AGL87, AT3G12870

Gene set: TIWARI_2X6_BOTH-PLATFORM_DN
Down-2x6-List of genes that are upregulated or downregulated in both the platforms. (Table S3 PubmedID:20406451)
Collection: Literature
